Pathway figure: Maresin1 Alleviates Ischemia Reperfusion Injury After Lung Transplantation by Inhibiting Ferroptosis via the PKA-Hippo-YAP Signaling Pathway
Paper: Maresin1 Alleviates Ischemia Reperfusion Injury After Lung Transplantation by Inhibiting Ferroptosis via the PKA-Hippo-YAP Signaling Pathway. Peng Deng, et al. Biomedicines. 2025 Jul;13(7). PMC12292156, F7
Automatic matches of the figure's words to Homo sapiens gene names (unchecked): LATS2, LATS1, LGR6, ADA, ACSL4, TFRC
Automatic matches of the figure's words to Mus musculus gene names (unchecked): Lats2, Lats1, ac, Lgr6, Ada, Acsl4, Tfrc

Caption: The schematic figure for MaR1 mitigated LIRI by repressing ferroptosis through the PKA/LATS1/2/YAP signaling pathway
